Compound: Benz[a]acridine
KEGG compound C19337

Properties
* Formula: C17H11N
* Exact mass: 229.0891
* Mol weight: 229.2759

Cross-references
* CAS: 225-11-6
* PubChem: 124490009
* ChEBI: 82397
